iHN637: Nicotinate and Nicotinamide Metabolism
Organism: Clostridium ljungdahlii DSM 13528
3 reactions and 4 genes.

1. NAPRTase (rev), EC 2.4.2.11
   H+ + Nicotinate + 5-Phospho-alpha-D-ribose 1-diphosphate => Nicotinate D-ribonucleotide + Diphosphate  (cytosol)
   Genes: CLJU_RS06595

2. Nicotinate-nucleotide adenylyltransferase, EC 2.7.7.18, 2.7.7.1
   ATP + H+ + Nicotinate D-ribonucleotide => Deamino-NAD+ + Diphosphate  (cytosol)
   Genes: CLJU_RS03645

3. Nicotinate-nucleotide diphosphorylase (carboxylating), EC 2.4.2.19
   2 H+ + 5-Phospho-alpha-D-ribose 1-diphosphate + Quinolinate => CO2 + Nicotinate D-ribonucleotide + Diphosphate  (cytosol)
   Genes: CLJU_RS12010 or CLJU_RS18750

Genes: CLJU_RS06595, CLJU_RS03645, CLJU_RS12010, CLJU_RS18750